COMT (catechol-O-methyltransferase)
Signalling relations curated in SPIKE. Organism: Homo sapiens.

Interacts with: XRN2 (IP) [PMID 16189514]; LITAF (IP) [PMID 16169070]; TRIP13 (IP) [PMID 16189514]; MCC (Y2H) [PMID 17145710]